Cdkn1b: innate immunity interactions
Curated in InnateDB. Organism: Mus musculus.

LGALS4 interacts with Cdkn1b (physical association). pull down, PMID 17403142
Phosphorylation of Cdkn1b by Mapk1 (phosphorylation; Cdkn1b as enzyme target, Mapk1 as enzyme). protein kinase assay, PMID 12856081
Phosphorylation of Cdkn1b by Mapk3 (phosphorylation; Cdkn1b as enzyme target, Mapk3 as enzyme). protein kinase assay, PMID 12856081
Phosphorylation of Cdkn1b by AKT1 (phosphorylation reaction; AKT1 as enzyme, Cdkn1b as enzyme target). in-gel kinase assay, PMID 16780593; protein kinase assay, PMID 16780593
TSC2 interacts with Cdkn1b (physical association). coimmunoprecipitation, kidney cell line, PMID 15355997
Tsc2 interacts with Cdkn1b (physical association). coimmunoprecipitation, embryonic fibroblast cell line, PMID 15355997; coimmunoprecipitation, fibroblast, embryonic fibroblast cell line, PMID 17470459; affinity chromatography technology, PMID 15355997
YWHAQ interacts with Cdkn1b (physical association). anti tag coimmunoprecipitation, kidney cell line, PMID 17470459; affinity chromatography technology, PMID 17470459